L-methionine biosynthesis via de novo pathway in Methanosarcina acetivorans (strain ATCC 35395 / DSM 2834 / JCM 12185 / C2A)

Class: Amino-acid biosynthesis

Sub-pathway: O-acetyl-L-homoserine from L-homoserine
Step 1 of 1: Homoserine O-acetyltransferase, gene metXA (MA_2714), UniProt Q8TME4, EC 2.3.1.31
  L-homoserine + acetyl-CoA = O-acetyl-L-homoserine + CoA [RHEA:13701] PMID:28581482
  Location: Cytoplasm
  Function: Transfers an acetyl group from acetyl-CoA to L-homoserine, forming acetyl-L-homoserine. In vitro, can also use propionyl-CoA or butiryl-CoA as acyl donor.
  Evidence for the pathway: by sequence model
